sodium arsenite (part 63 of 66)
Homo sapiens, Comparative Toxicogenomics Database, MeSH C017947

- [sodium arsenite results in increased activity of RPS15A protein] which results in increased positive regulation of RNA binding, in MCF-7 Cells (PMID 30528433)
- [sodium arsenite results in increased activity of RPS15 protein] which results in increased positive regulation of RNA binding, in MCF-7 Cells (PMID 30528433)
- [sodium arsenite results in increased activity of RPS16 protein] which results in increased positive regulation of RNA binding, in MCF-7 Cells (PMID 30528433)
- [sodium arsenite results in increased activity of RPS17 protein] which results in increased positive regulation of RNA binding, in MCF-7 Cells (PMID 30528433)
- [sodium arsenite results in increased activity of RPS18 protein] which results in increased positive regulation of RNA binding, in MCF-7 Cells (PMID 30528433)
- [sodium arsenite results in increased activity of RPS19 protein] which results in increased positive regulation of RNA binding, in MCF-7 Cells (PMID 30528433)
- [sodium arsenite results in increased activity of RPS20 protein] which results in increased positive regulation of RNA binding, in MCF-7 Cells (PMID 30528433)
- [sodium arsenite results in increased activity of RPS23 protein] which results in increased positive regulation of RNA binding, in MCF-7 Cells (PMID 30528433)
- [sodium arsenite results in increased activity of RPS25 protein] which results in increased positive regulation of RNA binding, in MCF-7 Cells (PMID 30528433)
- [sodium arsenite results in increased activity of RPS3A protein] which results in increased positive regulation of RNA binding, in MCF-7 Cells (PMID 30528433)
- [sodium arsenite results in increased activity of RPS5 protein] which results in increased positive regulation of RNA binding, in MCF-7 Cells (PMID 30528433)
- [sodium arsenite results in increased activity of RPS6 protein] which results in increased positive regulation of RNA binding, in MCF-7 Cells (PMID 30528433)
- [sodium arsenite results in increased activity of RPS8 protein] which results in increased positive regulation of RNA binding, in MCF-7 Cells (PMID 30528433)
- [sodium arsenite results in increased activity of RPS9 protein] which results in increased positive regulation of RNA binding, in MCF-7 Cells (PMID 30528433)
- [sodium arsenite results in increased activity of SCAF4 protein] which results in increased positive regulation of RNA binding, in MCF-7 Cells (PMID 30528433)
- [sodium arsenite results in increased activity of SPATS2L protein] which results in increased positive regulation of RNA binding, in MCF-7 Cells (PMID 30528433)
- [sodium arsenite results in increased activity of SRP54 protein] which results in increased positive regulation of RNA binding, in MCF-7 Cells (PMID 30528433)
- [sodium arsenite results in increased activity of TP53BP1 protein] which results in increased positive regulation of RNA binding, in MCF-7 Cells (PMID 30528433)
- [sodium arsenite results in increased activity of TRIM25 protein] which results in increased positive regulation of RNA binding, in MCF-7 Cells (PMID 30528433)
- [sodium arsenite results in increased activity of TRIM56 protein] which results in increased positive regulation of RNA binding, in MCF-7 Cells (PMID 30528433)
- [sodium arsenite results in increased activity of YTHDF3 protein] which results in increased positive regulation of RNA binding, in MCF-7 Cells (PMID 30528433)
- [sodium arsenite results in increased activity of ZC3H15 protein] which results in increased positive regulation of RNA binding, in MCF-7 Cells (PMID 30528433)
- [sodium arsenite results in increased activity of ZNF622 protein] which results in increased positive regulation of RNA binding, in MCF-7 Cells (PMID 30528433)
- EPAS1 protein inhibits the reaction [sodium arsenite affects positive regulation of signal transduction], in Bronchi, Epithelial Cells, Cell Line (PMID 23333640)
- sodium arsenite affects positive regulation of signal transduction, in Bronchi, Epithelial Cells, Cell Line (PMID 23333640)
- [Polyribonucleotides results in increased positive regulation of siRNA production] inhibits the reaction [sodium arsenite results in increased stress granule assembly], in HEK293 Cells (PMID 30404558)
- [Polyribonucleotides results in increased positive regulation of siRNA production] inhibits the reaction [[sodium arsenite results in increased stress granule assembly] which affects the localization of EIF3B protein], in HEK293 Cells (PMID 30404558)
- [Polyribonucleotides results in increased positive regulation of siRNA production] inhibits the reaction [[sodium arsenite results in increased stress granule assembly] which affects the localization of ELAVL1 protein], in HEK293 Cells (PMID 30404558)
- [NFE2L2 protein results in increased positive regulation of stem cell differentiation] which results in decreased susceptibility to sodium arsenite, in Keratinocytes, Cell Line (PMID 29081891)
- AURKB protein promotes the reaction [sodium arsenite results in increased positive regulation of stress granule assembly], in Astrocytes, Cell Line, Tumor, Stress Granules (PMID 27106762)
- AZD 1152-HQPA inhibits the reaction [sodium arsenite results in increased positive regulation of stress granule assembly], in Astrocytes, Cell Line, Tumor, Stress Granules (PMID 27106762)
- ECT2 protein promotes the reaction [sodium arsenite results in increased positive regulation of stress granule assembly], in Astrocytes, Cell Line, Tumor, Stress Granules (PMID 27106762)
- JAK3 protein promotes the reaction [Vitamin K 3 inhibits the reaction [sodium arsenite results in increased positive regulation of stress granule assembly]], in HeLa Cells, Stress Granules (PMID 24106086)
- pyrazolanthrone inhibits the reaction [sodium arsenite results in increased positive regulation of stress granule assembly], in HeLa Cells (PMID 25237887)
- sodium arsenite results in increased positive regulation of stress granule assembly, in A549 Cells (PMID 28241074)
- sodium arsenite results in increased positive regulation of stress granule assembly, in Astrocytes, Cell Line, Tumor, Stress Granules (PMID 27106762)
- sodium arsenite results in increased positive regulation of stress granule assembly, in Astrocytes, Tumor Cells, Cultured, Stress Granules (PMID 27106762)
- sodium arsenite results in increased positive regulation of stress granule assembly, in Fibroblasts, Cells, Cultured (PMID 27030674)
- sodium arsenite results in increased positive regulation of stress granule assembly, in Myoblasts, Cells, Cultured (PMID 27030674)
- sodium arsenite results in increased positive regulation of stress granule assembly, in Bone and Bones, Cell Line, Tumor (PMID 25237887)
- sodium arsenite results in increased positive regulation of stress granule assembly, in HeLa Cells (PMID 25237887)
- sodium arsenite results in increased positive regulation of stress granule assembly, in HeLa Cells, Stress Granules (PMID 24106086)
- sodium arsenite results in increased positive regulation of stress granule assembly, in Tongue, Larynx, Epithelial Cells, Cell Line, Tumor, HeLa Cells (PMID 37619790)
- [sodium arsenite results in increased positive regulation of stress granule assembly] which affects the localization of BEX1 mRNA, in Astrocytes, Cell Line, Tumor, Stress Granules (PMID 27106762)
- [sodium arsenite results in increased positive regulation of stress granule assembly] which affects the localization of CDR1 mRNA, in Astrocytes, Cell Line, Tumor, Stress Granules (PMID 27106762)
- [sodium arsenite results in increased positive regulation of stress granule assembly] which affects the localization of CXADR mRNA, in Astrocytes, Cell Line, Tumor, Stress Granules (PMID 27106762)
- [sodium arsenite results in increased positive regulation of stress granule assembly] which affects the localization of DAB2 mRNA, in Astrocytes, Cell Line, Tumor, Stress Granules (PMID 27106762)
- [sodium arsenite results in increased positive regulation of stress granule assembly] which affects the localization of DDX3X protein, in Myoblasts, Cells, Cultured (PMID 27030674)
- [sodium arsenite results in increased positive regulation of stress granule assembly] which affects the localization of DDX3X protein, in Fibroblasts, Cells, Cultured (PMID 27030674)
- [sodium arsenite results in increased positive regulation of stress granule assembly] which affects the localization of ECT2 protein, in Astrocytes, Cell Line, Tumor, Stress Granules (PMID 27106762)
- [sodium arsenite results in increased positive regulation of stress granule assembly] which affects the localization of EPC2 mRNA, in Astrocytes, Cell Line, Tumor, Stress Granules (PMID 27106762)
- [sodium arsenite results in increased positive regulation of stress granule assembly] which affects the localization of G3BP1 protein, in Astrocytes, Tumor Cells, Cultured, Stress Granules (PMID 27106762)
- [sodium arsenite results in increased positive regulation of stress granule assembly] which affects the localization of GOLGA4 mRNA, in Astrocytes, Cell Line, Tumor, Stress Granules (PMID 27106762)
- [sodium arsenite results in increased positive regulation of stress granule assembly] which affects the localization of H3C1 mRNA, in Astrocytes, Cell Line, Tumor, Stress Granules (PMID 27106762)
- [sodium arsenite results in increased positive regulation of stress granule assembly] which affects the localization of JPX mRNA, in Astrocytes, Cell Line, Tumor, Stress Granules (PMID 27106762)
- [sodium arsenite results in increased positive regulation of stress granule assembly] which affects the localization of KTN1 mRNA, in Astrocytes, Cell Line, Tumor, Stress Granules (PMID 27106762)
- [sodium arsenite results in increased positive regulation of stress granule assembly] which affects the localization of LMBR1 mRNA, in Astrocytes, Cell Line, Tumor, Stress Granules (PMID 27106762)
- [sodium arsenite results in increased positive regulation of stress granule assembly] which affects the localization of LRRCC1 mRNA, in Astrocytes, Cell Line, Tumor, Stress Granules (PMID 27106762)
- [sodium arsenite results in increased positive regulation of stress granule assembly] which affects the localization of MIR122 mRNA, in Astrocytes, Cell Line, Tumor, Stress Granules (PMID 27106762)
- [sodium arsenite results in increased positive regulation of stress granule assembly] which affects the localization of MIR124-1 mRNA, in Astrocytes, Cell Line, Tumor, Stress Granules (PMID 27106762)
- [sodium arsenite results in increased positive regulation of stress granule assembly] which affects the localization of MIR17 mRNA, in Astrocytes, Cell Line, Tumor, Stress Granules (PMID 27106762)
- [sodium arsenite results in increased positive regulation of stress granule assembly] which affects the localization of MIR210 mRNA, in Astrocytes, Cell Line, Tumor, Stress Granules (PMID 27106762)
- [sodium arsenite results in increased positive regulation of stress granule assembly] which affects the localization of MIR483 mRNA, in Astrocytes, Cell Line, Tumor, Stress Granules (PMID 27106762)
- [sodium arsenite results in increased positive regulation of stress granule assembly] which affects the localization of MRPL41 mRNA, in Astrocytes, Cell Line, Tumor, Stress Granules (PMID 27106762)
- [sodium arsenite results in increased positive regulation of stress granule assembly] which affects the localization of REEP3 mRNA, in Astrocytes, Cell Line, Tumor, Stress Granules (PMID 27106762)
- [sodium arsenite results in increased positive regulation of stress granule assembly] which affects the localization of RNASET2 mRNA, in Astrocytes, Cell Line, Tumor, Stress Granules (PMID 27106762)
- [sodium arsenite results in increased positive regulation of stress granule assembly] which affects the localization of TAB2 mRNA, in Astrocytes, Cell Line, Tumor, Stress Granules (PMID 27106762)
- [sodium arsenite results in increased positive regulation of stress granule assembly] which affects the localization of THOC7 mRNA, in Astrocytes, Cell Line, Tumor, Stress Granules (PMID 27106762)
- [sodium arsenite results in increased positive regulation of stress granule assembly] which affects the localization of TIA1 protein, in Fibroblasts, Cells, Cultured (PMID 27030674)
- [sodium arsenite results in increased positive regulation of stress granule assembly] which affects the localization of TIAL1 protein, in Astrocytes, Cell Line, Tumor, Stress Granules (PMID 27106762)
- [sodium arsenite results in increased positive regulation of stress granule assembly] which affects the localization of TIAL1 protein, in Astrocytes, Tumor Cells, Cultured, Stress Granules (PMID 27106762)
- [sodium arsenite results in increased positive regulation of stress granule assembly] which affects the localization of TMEM141 mRNA, in Astrocytes, Cell Line, Tumor, Stress Granules (PMID 27106762)
- [sodium arsenite results in increased positive regulation of stress granule assembly] which affects the localization of TOMM20 mRNA, in Astrocytes, Cell Line, Tumor, Stress Granules (PMID 27106762)
- [sodium arsenite results in increased positive regulation of stress granule assembly] which affects the localization of ZNF32 mRNA, in Astrocytes, Cell Line, Tumor, Stress Granules (PMID 27106762)
- SORBS3 protein promotes the reaction [sodium arsenite results in increased positive regulation of stress granule assembly], in HeLa Cells (PMID 25237887)
- STAU1 protein inhibits the reaction [sodium arsenite results in increased positive regulation of stress granule assembly], in Myoblasts, Cells, Cultured (PMID 27030674)
- Vitamin K 3 inhibits the reaction [sodium arsenite results in increased positive regulation of stress granule assembly], in HeLa Cells, Stress Granules (PMID 24106086)
- BNIP3 protein promotes the reaction [sodium arsenite results in increased positive regulation of superoxide anion generation], in Ovary, Ovarian Follicle, Granulosa Cells, Cell Line, Tumor (PMID 39490100)
- FTO inhibits the reaction [sodium arsenite results in increased positive regulation of superoxide anion generation], in Bone Marrow, Epithelial Cells, Cell Line, Tumor (PMID 39265400)
- sodium arsenite affects positive regulation of superoxide anion generation, in Urinary Tract, Epithelial Cells, Cell Line (PMID 23968725)
- sodium arsenite results in increased positive regulation of superoxide anion generation, in Hep G2 Cells (PMID 26535918)
- sodium arsenite results in increased positive regulation of superoxide anion generation, in Bone Marrow, Epithelial Cells, Cell Line, Tumor (PMID 39265400)
- 2-tert-butylhydroquinone inhibits the reaction [sodium arsenite results in decreased positive regulation of superoxide dismutase activity], in Bronchi, Epithelial Cells, Cell Line, Transformed (PMID 27774770)
- Acetylcysteine inhibits the reaction [sodium arsenite results in decreased positive regulation of superoxide dismutase activity], in Bronchi, Epithelial Cells, Cell Line, Transformed (PMID 27774770)
- [HRAS protein mutant form results in increased susceptibility to sodium arsenite] which affects positive regulation of superoxide dismutase activity, in Urinary Bladder, Epithelium, Cells, Cultured (PMID 25199681)
- monoisoamyl-2,3-dimercaptosuccinate inhibits the reaction [sodium arsenite results in increased positive regulation of superoxide dismutase activity], in Keratinocytes, Cell Line (PMID 23681673)
- NFE2L2 protein inhibits the reaction [sodium arsenite results in decreased positive regulation of superoxide dismutase activity], in Bronchi, Epithelial Cells, Cell Line, Transformed (PMID 27774770)
- sodium arsenite affects positive regulation of superoxide dismutase activity, in Embryonic Structures, Lung, Fibroblasts, Cell Line (PMID 17479414)
- sodium arsenite results in decreased positive regulation of superoxide dismutase activity, in Lung, Cell Line, Tumor (PMID 24004876)
- sodium arsenite results in decreased positive regulation of superoxide dismutase activity, in Bronchi, Epithelial Cells, Cell Line, Transformed (PMID 27774770)
- sodium arsenite results in increased positive regulation of superoxide dismutase activity, in Keratinocytes, Cell Line (PMID 23681673)
- sodium arsenite results in increased positive regulation of superoxide dismutase activity, in HaCaT Cells, Cell Line, Transformed (PMID 26409248)
- sulforaphane inhibits the reaction [sodium arsenite results in decreased positive regulation of superoxide dismutase activity], in Bronchi, Epithelial Cells, Cell Line, Transformed (PMID 27774770)
- AGT protein modified form promotes the reaction [sodium arsenite results in increased positive regulation of systemic arterial blood pressure], in Cardiovascular System (PMID 27889505)
- Acetylcysteine inhibits the reaction [sodium arsenite results in increased positive regulation of transcription from RNA polymerase II promoter in response to arsenic-containing substance], in HEK293 Cells (PMID 27278863)
- [NFE2L2 gene mutant form results in decreased activity of NFE2L2 protein] inhibits the reaction [sodium arsenite results in increased positive regulation of transcription from RNA polymerase II promoter in response to arsenic-containing substance], in HEK293 Cells (PMID 27278863)
- sodium arsenite results in increased positive regulation of transcription from RNA polymerase II promoter in response to arsenic-containing substance, in HEK293 Cells (PMID 27278863)
- TXN protein inhibits the reaction [sodium arsenite results in increased positive regulation of transcription from RNA polymerase II promoter in response to arsenic-containing substance], in HEK293 Cells (PMID 27278863)
- S-Adenosylmethionine inhibits the reaction [sodium arsenite results in increased positive regulation of triglyceride biosynthetic process], in Hep G2 Cells (PMID 39746780)
- sodium arsenite results in increased positive regulation of triglyceride biosynthetic process, in Hep G2 Cells (PMID 39746780)
- sodium arsenite results in increased positive regulation of tRNA processing, in A549 Cells (PMID 30442959)
- [sodium arsenite results in increased positive regulation of tRNA processing] which results in increased cleavage of TRA-CGC3-1, in A549 Cells (PMID 30442959)
- [sodium arsenite results in increased positive regulation of tRNA processing] which results in increased cleavage of TRA-CGC3-1, in Bronchioles, Epithelial Cells, Cells, Cultured (PMID 30442959)
- [[sodium arsenite results in increased positive regulation of tRNA processing] which results in increased cleavage of TRA-CGC3-1] which affects the localization of RELA protein, in A549 Cells (PMID 30442959)
- [[sodium arsenite results in increased positive regulation of tRNA processing] which results in increased cleavage of TRA-CGC3-1] which results in increased expression of CXCL8 protein, in A549 Cells (PMID 30442959)
- [sodium arsenite results in increased positive regulation of tRNA processing] which results in increased cleavage of TRE-CTC1-6, in A549 Cells (PMID 30442959)
- [sodium arsenite results in increased positive regulation of tRNA processing] which results in increased cleavage of TRP-TGG3-2, in A549 Cells (PMID 30442959)
- Acetylcysteine inhibits the reaction [sodium arsenite affects positive regulation of tumor necrosis factor production], in Kidney Tubules, Proximal, Epithelial Cells, Cell Line (PMID 24961358)
- sodium arsenite affects positive regulation of tumor necrosis factor production, in Kidney Tubules, Proximal, Epithelial Cells, Cell Line (PMID 24961358)
- tetramethylpyrazine inhibits the reaction [sodium arsenite affects positive regulation of tumor necrosis factor production], in Kidney Tubules, Proximal, Epithelial Cells, Cell Line (PMID 24961358)
- sodium arsenite results in decreased proline biosynthetic process, in Keratinocytes, Cell Line (PMID 29207610)
- sodium arsenite affects protein export from nucleus, in Neurons, Cell Line, Tumor (PMID 39536963)
- [sodium arsenite affects protein export from nucleus] which results in increased export of TARDBP protein, in Neurons, Cell Line, Tumor (PMID 39536963)
- [sodium arsenite co-treated with monomethylarsonic acid co-treated with Cacodylic Acid] affects protein folding, in Urinary Bladder, Epithelial Cells, Cells, Cultured (PMID 23192986)
- 3-(4-methylphenylsulfonyl)-2-propenenitrile inhibits the reaction [[sodium arsenite affects protein import into nucleus] which results in increased import of RELA protein], in HeLa Cells (PMID 35298964)
- Benzo(a)pyrene promotes the reaction [[[sodium arsenite results in increased abundance of Arsenic] which affects protein import into nucleus] which results in increased import of AHR protein], in Bronchi, Epithelial Cells, Cell Line, Transformed (PMID 32062438)
- sodium arsenite affects protein import into nucleus, in Bronchi, Epithelial Cells, Cell Line (PMID 31170415)
- sodium arsenite affects protein import into nucleus, in HeLa Cells (PMID 35298964)
- sodium arsenite affects protein import into nucleus, in Keratinocytes, Cells, Cultured (PMID 36087615)
- [sodium arsenite affects protein import into nucleus] which results in decreased import of RAD18 protein, in Keratinocytes, Cells, Cultured (PMID 36087615)
- [sodium arsenite affects protein import into nucleus] which results in decreased import of RPA1 protein, in Keratinocytes, Cells, Cultured (PMID 36087615)
- [sodium arsenite affects protein import into nucleus] which results in decreased import of UBE2B protein, in Keratinocytes, Cells, Cultured (PMID 36087615)
- [sodium arsenite affects protein import into nucleus] which results in increased import of DNMT1 protein, in Bronchi, Epithelial Cells, Cell Line (PMID 31170415)
- [sodium arsenite affects protein import into nucleus] which results in increased import of RELA protein, in HeLa Cells (PMID 35298964)
- [sodium arsenite results in increased abundance of Arsenic] promotes the reaction [[Benzo(a)pyrene affects protein import into nucleus] which results in increased import of AHR protein], in Bronchi, Epithelial Cells, Cell Line, Transformed (PMID 32062438)
- [sodium arsenite results in increased abundance of Arsenic] which affects protein import into nucleus, in Bronchi, Epithelial Cells, Cell Line, Transformed (PMID 32062438)
- [[sodium arsenite results in increased abundance of Arsenic] which affects protein import into nucleus] which results in increased import of AHR protein, in Bronchi, Epithelial Cells, Cell Line, Transformed (PMID 32062438)
- bafilomycin A1 inhibits the reaction [[sodium arsenite results in increased abundance of Arsenic] which results in increased protein lipidation], in Bronchi, Epithelial Cells, Cell Line (PMID 32645460)
- sodium arsenite affects protein lipidation, in Lung, Cell Line, Tumor (PMID 34861471)
- [sodium arsenite affects protein lipidation] which results in increased lipidation of MAP1LC3B protein, in Lung, Cell Line, Tumor (PMID 34861471)
- [sodium arsenite results in increased abundance of Arsenic] which results in increased protein lipidation, in Bronchi, Epithelial Cells, Cell Line (PMID 32645460)
- sodium arsenite promotes the reaction [bafilomycin A1 results in increased protein lipidation involved in autophagosome assembly], in Keratinocytes, Cell Line (PMID 28125038)
- sodium arsenite results in increased protein lipidation involved in autophagosome assembly, in MCF-7 Cells (PMID 30528433)
- sodium arsenite results in decreased protein localization to cell junction, in HeLa Cells (PMID 25237887)
- sodium arsenite results in decreased protein localization to cell junction, in Bone and Bones, Cell Line, Tumor (PMID 25237887)
- [sodium arsenite results in decreased protein localization to cell junction] which affects the localization of SORBS3 protein, in HeLa Cells (PMID 25237887)
- [sodium arsenite results in decreased protein localization to cell junction] which affects the localization of SORBS3 protein, in Bone and Bones, Cell Line, Tumor (PMID 25237887)
- Cycloheximide inhibits the reaction [sodium arsenite results in increased protein localization to cytoplasmic stress granule], in Bone and Bones, Cell Line, Tumor (PMID 25237887)
- [Doxycycline analog results in decreased expression of TARDBP protein] inhibits the reaction [sodium arsenite results in increased protein localization to cytoplasmic stress granule], in PC12 Cells (PMID 24019256)
- periodate-oxidized adenosine affects the reaction [sodium arsenite results in increased protein localization to cytoplasmic stress granule], in HeLa Cells (PMID 24205981)
- periodate-oxidized adenosine affects the reaction [[sodium arsenite results in increased protein localization to cytoplasmic stress granule] which affects the localization of SERBP1 protein], in HeLa Cells (PMID 24205981)
- sodium arsenite results in increased protein localization to cytoplasmic stress granule, in PC12 Cells (PMID 24019256)
- sodium arsenite results in increased protein localization to cytoplasmic stress granule, in HeLa Cells (PMID 24205981, 25237887)
- sodium arsenite results in increased protein localization to cytoplasmic stress granule, in Bone and Bones, Cell Line, Tumor (PMID 25237887)
- [sodium arsenite results in increased protein localization to cytoplasmic stress granule] which affects the localization of CPEB4 protein, in HeLa Cells (PMID 25237887)
- [sodium arsenite results in increased protein localization to cytoplasmic stress granule] which affects the localization of CPEB4 protein, in Bone and Bones, Cell Line, Tumor (PMID 25237887)
- [sodium arsenite results in increased protein localization to cytoplasmic stress granule] which affects the localization of HNRNPA1 protein, in HeLa Cells (PMID 24205981)
- [sodium arsenite results in increased protein localization to cytoplasmic stress granule] which affects the localization of SERBP1 protein, in HeLa Cells (PMID 24205981)
- [sodium arsenite results in increased protein localization to cytoplasmic stress granule] which affects the localization of SORBS3 protein, in HeLa Cells (PMID 25237887)
- [sodium arsenite results in increased protein localization to cytoplasmic stress granule] which affects the localization of SORBS3 protein, in Bone and Bones, Cell Line, Tumor (PMID 25237887)
- [sodium arsenite results in increased protein localization to cytoplasmic stress granule] which affects the localization of TIA1 protein, in HeLa Cells (PMID 25237887)
- [sodium arsenite results in increased protein localization to cytoplasmic stress granule] which affects the localization of TIA1 protein, in Bone and Bones, Cell Line, Tumor (PMID 25237887)
- SORBS3 protein promotes the reaction [sodium arsenite results in increased protein localization to cytoplasmic stress granule], in HeLa Cells (PMID 25237887)
- SORBS3 protein promotes the reaction [[sodium arsenite results in increased protein localization to cytoplasmic stress granule] which affects the localization of SORBS3 protein], in HeLa Cells (PMID 25237887)
- Ascorbic Acid inhibits the reaction [sodium arsenite results in decreased protein localization to mitochondrion], in U937 Cells, Mitochondria (PMID 25809564)
- Ascorbic Acid inhibits the reaction [[sodium arsenite results in decreased protein localization to mitochondrion] which affects the localization of CYCS protein], in U937 Cells, Mitochondria (PMID 25809564)
- Ascorbic Acid inhibits the reaction [[sodium arsenite results in decreased protein localization to mitochondrion] which affects the localization of DIABLO protein], in U937 Cells, Mitochondria (PMID 25809564)
- sodium arsenite results in decreased protein localization to mitochondrion, in U937 Cells, Mitochondria (PMID 25809564)
- [sodium arsenite results in decreased protein localization to mitochondrion] which affects the localization of CYCS protein, in U937 Cells, Mitochondria (PMID 25809564)
- [sodium arsenite results in decreased protein localization to mitochondrion] which affects the localization of DIABLO protein, in U937 Cells, Mitochondria (PMID 25809564)
- JAK3 protein promotes the reaction [Vitamin K 3 inhibits the reaction [sodium arsenite results in increased protein localization to organelle]], in HeLa Cells, Stress Granules (PMID 24106086)
- JAK3 protein promotes the reaction [Vitamin K 3 inhibits the reaction [[sodium arsenite results in increased protein localization to organelle] which affects the localization of TIA1 protein]], in HeLa Cells, Stress Granules (PMID 24106086)
- sodium arsenite results in increased protein localization to organelle, in HeLa Cells, Stress Granules (PMID 24106086)
- [sodium arsenite results in increased protein localization to organelle] which affects the localization of EIF3B protein, in HeLa Cells, Stress Granules (PMID 24106086)
- [sodium arsenite results in increased protein localization to organelle] which affects the localization of ELAVL1 protein, in HeLa Cells, Stress Granules (PMID 24106086)
- [sodium arsenite results in increased protein localization to organelle] which affects the localization of TIA1 protein, in HeLa Cells, Stress Granules (PMID 24106086)
- Vitamin K 3 inhibits the reaction [sodium arsenite results in increased protein localization to organelle], in HeLa Cells, Stress Granules (PMID 24106086)
- Vitamin K 3 inhibits the reaction [[sodium arsenite results in increased protein localization to organelle] which affects the localization of ELAVL1 protein], in HeLa Cells, Stress Granules (PMID 24106086)
- Vitamin K 3 inhibits the reaction [[sodium arsenite results in increased protein localization to organelle] which affects the localization of TIA1 protein], in HeLa Cells, Stress Granules (PMID 24106086)
- (R)-N-(furan-2-ylmethyl)-2-(2-methoxyphenyl)-2-(2-oxo-1,2-dihydroquinoline-6-sulfonamido)-N-(thiophen-2-ylmethyl)acetamide inhibits the reaction [sodium arsenite results in increased protein O-linked glycosylation], in Hep G2 Cells (PMID 38734222)
- sodium arsenite results in increased protein O-linked glycosylation, in HeLa Cells (PMID 25087952)
